A pathway in Mus musculus.

Interactions:
- Itgb4 -> Itga6
- Itgb4 -> Fyn
- Itgb4 -> Yes1
- Fyn -> Itgb4
- D -> Clca5 (Clca2)
- Col17a1 -> Dsp
- Eif6 -> Eif6 (dashed line)
- Mtor -> Eif4ebp1
- Eif4ebp1 -> Eif4e
- D is linked to D
- Smad2 -> Smad2 (dashed line)
- Smad3 -> Smad3 (dashed line)
- Rhoa -> Rtkn
- Rac1 -> Pak1
- Lamb3 -> Itga6
- Mmp7 -> Itgb4
- D -> Ntn1
- D is linked to Rhoa
- D -> Plec1
- D -> Ptk2
- D -> Erbb2
- Prkcd -> Itga6
- Prkca -> Itga6
- Src -> Ptk2
- Trp73 -> Abl1

Also drawn, without a connecting line: Lama1; Lama2; Lama3; Lama5; Lamc1; Lamb1-1; Lamb2; Lamc2; Pik3r2; Pik3r3; Pik3ca; Pik3cd; Pik3cg; Pik3cb

Genes and proteins (67): Rhoa, Rtkn, Itgb4, Fyn, Clca1, Ptk2, Itga6, Rpsa, Vim, Clca2, Grb2, Dst, Erbin, Erbb2, Pik3r1, Pik3r2, Pik3r3, Pik3ca, Pik3cb, Pik3cg, Pik3cd, Col17a1, Shc1, Mst1r, Sfn, Lama1, Lamb1, Lamc1, Lama5, Lamb2, Lama2, Lama3, Lamb3, Lamc2, Pak1, Rac1, Plec, Cd151, Irs2, Irs1, Egfr, Ar, Trp73, Abl1, Ywhab, Ywhae, Ywhah, Gm2423, Ywhaz, Yes1, Dsp, Met, Eif4ebp1, Eif4e, Eif6, Ntn1, Akt1, Casp3, Bad, Prkca, Mtor, Prkcd, Mmp7, Src, Smad2, Smad3, Cdkn1a

This is the pathway: Alpha 6 beta 4 integrin signaling pathway
Mus musculus pathway, WikiPathways WP488
This pathway was inferred from Homo sapiens pathway WP244(r21193)] with a 98% conversion rate.
Classified as: integrin mediated signaling pathway

Integrins are cell surface heterodimeric protein complex consisting of one alpha and one beta chain. Integrins act as cell adhesion molecules as well as participate in cellular signaling. The ligands of the alpha6 beta4 integrin are heterotrimers belonging to the laminin family including Laminin A2, Laminin B1, Laminin C1, Laminin A3, Laminin B3, Laminin C2, Laminin A5, Laminin A1 and Laminin B2 among others. Upon activation, the receptor is phosphorylated and associates with adaptor molecules Shc and Grb2, which then activate the PI 3-kinase/Akt, MAPK/NFkB and SMAD signaling modules.

Source: NetPath http://www.netpath.org/pathways?path_id=NetPath_1

NetPath 13:  IL-1 Signaling Pathway
NetPath (http://www.netpath.org) is a collaborative project between PandeyLab at Johns Hopkins University (http://pandeylab.igm.jhmi.edu) and the Institute of Bioinformatics (http://www.ibioinformatics.org).  If you use this pathway, you must cite the NetPath website until the pathway is published.

http://www.netpath.org

Diagram labels: Laminin 1; Laminin 2; Laminin 4; Laminin 5; Laminin 10; Laminin 11; Accession Number: NetPath 1; cellmap:1; Receptor; Ligand; Molecule in the pathway; Proteins in a complex interaction; Enzyme complex; Molecular Association; (Protein-protein interaction); CY->PM; Reaction through unknown mechanisms/molecules; Autophosphorylation; Acetylation; Deacetylation; Glycosylation; Methylation; Demethylation; CY->NU; Palmitoylation; Phosphorylation; Dephosphorylation; Proteolytic cleavage; Sumoylation; Desumoylation; Ubiquitination; Deubiquitination; Activation; Inhibition; Recruitment; Control; Translocation; Cytoplasm; Extracellular; Endosome; Endoplasmic reticulum; Golgi apparatus; Mitochondrion; Nucleus; Plasma membrane